2'-deoxyguanosine 5'-monophosphate(2-)
Type: small molecule
Organism: Homo sapiens
Identifier: CHEBI:57673

Curated causal relations that act on it:
- DCK (Deoxycytidine kinase) up-regulates the quantity of 2'-deoxyguanosine 5'-monophosphate(2-) (small molecule) by chemical modification.
  Evidence (PMID 20637175): Human deoxycytidine kinase (dCK4; EC 2.7.1.74) catalyzes the phosphorylation of 2′-deoxycytidine (dCyd), 2′-deoxyadenosine and 2′-deoxyguanosine to their corresponding monophosphate forms, using ATP or UTP as phosphoryl donors. This reaction is the first and rate-limiting step of the deoxyribonucleoside salvage pathway, which provides deoxynucleoside triphosphates for DNA replication and repair as an alternative to de novo nucleotide synthesis
- DGUOK (Deoxyguanosine kinase, mitochondrial) up-regulates the quantity of 2'-deoxyguanosine 5'-monophosphate(2-) (small molecule) by chemical modification.
  Evidence (PMID 17073823; Homo sapiens): DGUOK [dG (deoxyguanosine) kinase] is one of the two mitochondrial deoxynucleoside salvage pathway enzymes involved in precursor synthesis for mtDNA (mitochondrial DNA) replication. DGUOK is responsible for the initial rate-limiting phosphorylation of the purine deoxynucleosides, using a nucleoside triphosphate as phosphate donor.
- 2'-deoxyguanosine (small molecule) up-regulates the quantity of 2'-deoxyguanosine 5'-monophosphate(2-) (small molecule) as its precursor.
  Evidence (PMID 20637175; Homo sapiens): Human deoxycytidine kinase (dCK4; EC 2.7.1.74) catalyzes the phosphorylation of 2′-deoxycytidine (dCyd), 2′-deoxyadenosine and 2′-deoxyguanosine to their corresponding monophosphate forms, using ATP or UTP as phosphoryl donors. This reaction is the first and rate-limiting step of the deoxyribonucleoside salvage pathway, which provides deoxynucleoside triphosphates for DNA replication and repair as an alternative to de novo nucleotide synthesis